Relations of Homo sapiens NXF4 in Comparative Toxicogenomics Database, through Pathway Commons
This database curates links between chemicals and genes. Its gene-to-gene pairs are inferred by rule, often only because both genes are linked to the same chemical, so the cited papers may not show a direct effect.

NXF4 is affected by CGP 52608 [PMID 28238834]; benzo[a]pyrene [PMID 27901495]; cadmium atom [PMID 24376830].
NXF4 is in a complex with RORA.